Relations of Homo sapiens NMNAT1 in Recon X, through Pathway Commons
The pairs below are inferred automatically from reactions and complexes. Any citations are for those, not for the pair itself.

NMNAT1 controls consumption of NMN(-) [PMID 11027696, 11248244, 12574164]; nicotinate D-ribonucleotide(2-) [PMID 11027696, 12574164].
NMNAT1 controls production of Diphosphate [PMID 11027696, 11248244, 12574164]; NAD(1-) [PMID 11027696, 11248244, 12574164]; deamido-NAD(+) [PMID 11027696, 11248244, 11788603, 12574164, 16118205, 17402747].